Reaction: cephalosporin-C:2-oxoglutarate aminotransferase
KEGG reaction R03063

[Equation]
Cephalosporin C + 2-Oxoglutarate <=> (7R)-7-(5-Carboxy-5-oxopentanoyl)aminocephalosporinate + D-Glutamate

[Compounds]
  2-Oxoglutarate (C00026, C5H6O5)
  D-Glutamate (C00217, C5H9NO4)
  Cephalosporin C (C00916, C16H21N3O8S)
  (7R)-7-(5-Carboxy-5-oxopentanoyl)aminocephalosporinate (C04712, C16H18N2O9S)

[Substrate-product pairs]
  2-Oxoglutarate / D-Glutamate (RC00006)
  Cephalosporin C / (7R)-7-(5-Carboxy-5-oxopentanoyl)aminocephalosporinate (RC00006)

[Pathways]
  Penicillin and cephalosporin biosynthesis (map00311)
  Biosynthesis of secondary metabolites (map01110)

[Enzymes]
  cephalosporin-C transaminase (EC 2.6.1.74)

[Cross-references]
  RHEA: 14556
